Interplay between EVA71 infection and autophagy
Dysregulated autophagy contributes to the pathogenesis of enterovirus A71 infection. Chuanjie Zhang, et al. Cell Biosci. 2020;10:142. PMC7724827, Fig. 2

The interplay between EVA71 infection and autophagy. On one hand, EVA71 infection induces host autophagy activation through three major mechanisms as follows (red arrows): Firstly, unfolded or misfolded viral polypeptides during productive infection stimulate ER stress, which activates autophagy through inhibiting the activity of mTORC1 and activating ULK1 complex, BECN1 and ATGs. Secondly, EVA71 inhibits the generation of miRNA (has-miR-30a), which targets BECN1, leading to an increase in both mRNA and protein levels of BECN1. Thirdly, anti-viral protein PML (promyelocytic leukemia) is suppressed by EV71. The deficiency of PML is reported to trigger autophagy. On the other hand, increased autophagy activity may promote the EVA71 life cycle at different phases (blue arrows). The autophagic component ATG4B may involve in viral polyprotein processing. Autophagy may also provide membrane-bounded replication compartments for viral replication. ATG5 negatively regulates host anti-viral protein KH-type splicing regulatory protein (KHSRP, also known as FBP2), which involves in inhibiting EVA71 RNA translation. APOBEC3G, restricting 5′ UTR replication capacity of EVA71, co-localizes with p62 to the autophagic puncta and is degraded through the autophagy-lysosome pathway. Syntaxin-17 (STX17) and synaptosome associated protein 29 (SNAP29) interacting with EVA71 2BC promote viral maturation. Except for lysis, virions may release through the autophagosome-mediated exit without lysis (AWOL), which might involve in neurological infection. Besides, Toll-like receptors (TLR) signaling, represent the inhibition of innate immunity, is negatively regulated by EVA71 though autophagy (blue arrows)

Text mining of the figure suggests these Homo sapiens genes: STX17, APOBEC3G, ATG4B, SNAP29, ULK1, BECN1, MYD88, IRF7, PML
